a [protein]-ester intermediate (cpd44663) in ModelSEED biochemistry

formula C5H9N2O3R3, charge 2; SMILES *[NH2+]C(*)C(=O)OCC([NH3+])C(*)=O

MetaCyc Pyruvoyl-Group-Ester-Intermediate

Formed in:
- H+ + a [protein]-oxyoxazolidine intermediate <=> a [protein]-ester intermediate (rxn59961)
Consumed in:
- a [protein]-ester intermediate <=> H+ + C-terminal-Amino-Acids + a (2-aminoprop-2-enoyl)-[protein] (rxn57161)